Thiamin (cpd00305) in ModelSEED biochemistry

formula C12H17N4OS, charge 1, mass 265.0; SMILES Cc1ncc(C[n+]2csc(CCO)c2C)c(N)n1; InChIKey JZRWCGZRTZMZEH-UHFFFAOYSA-N

Synonyms: 3-(4-AMINO-2-METHYL-PYRIMIDIN-5-YLMETHYL)-5-(2-HYDROXY-ETHYL)-4-METHYL-THIAZOL-3-IUM; 3-[(4-amino-2-methylpyrimidin-5-yl)methyl]-5-(2-hydroxyethyl)-4-methyl-1,3-thiazol-3-ium; Aneurin; Antiberiberi factor; THI; Thiamine; Vitamin B1; thiamine

KEGG C00378; MetaCyc THIAMINE; ChEBI 18385; BiGG thm

Formed in:
- ADP + H+ + Thiamine phosphate => ATP + Thiamin (rxn01538, EC 2.7.1.89)
- H2O + Thiamine phosphate => Phosphate + Thiamin (rxn01539, EC 3.1.3.-, 3.1.3.100)
- H2O [inside] + ATP [inside] + Thiamin [outside] => ADP [inside] + Phosphate [inside] + H+ [inside] + Thiamin [inside] (rxn05177, EC 7.6.2.p)
- Thiamin [inside] <=> Thiamin [outside] (rxn09300)
- 2 H2O + TPP => 2 Phosphate + 2 H+ + Thiamin (rxn09632)
- H+ [outside] + Thiamin [outside] <=> H+ [inside] + Thiamin [inside] (rxn09657)
Consumed in:
- O2 + Thiamin => H2O2 + Thiamine aldehyde (rxn00026, EC 1.1.3.23)
- ATP + Thiamin <=> AMP + TPP (rxn00440, EC 2.7.6.2)
- H2O + 2 O2 + Thiamin => 2 H2O2 + H+ + Thiamin acetic acid (rxn01536, EC 1.1.3.23)
- H2O + Thiamin <=> H+ + Toxopyrimidine + 4-Methyl-5--2-hydroxyethyl-thiazole (rxn01537, EC 3.5.99.2)
- Thiamin + Pyridine <=> Heteropyrithiamine + 4-Methyl-5--2-hydroxyethyl-thiazole (rxn02055, EC 2.5.1.2)
- Thiamin <=> Thiamin_biomass (rxn31151)
- Thiamin <=> C00378_biomass (rxn31742)
- GTP + Thiamin => GDP + TPP (rxn38700, EC 2.7.6.2)